# 9-cis,12-cis-octadecadienoate delta12-cis-delta11-trans-isomerase
KEGG reaction R03627

[Equation]
Linoleate <=> Rumenic acid

[Compounds]
  Linoleate (C01595, C18H32O2)
  Rumenic acid (C04056, C18H32O2)

[Substrate-product pairs]
  Linoleate / Rumenic acid (RC00968)

[Pathways]
  Linoleic acid metabolism (map00591)

[Enzymes]
  linoleate isomerase (EC 5.2.1.5)

[Cross-references]
  RHEA: 17384
